hsa-miR-3124-3p
Mus musculus, miRTarBase

Content: experimentally tested microRNA to target interactions; genes are those of the organism named

Weak evidence from HITS-CLIP聽, PMID 24038734 (1):
Map1b
